Curated chemical-gene interactions, Comparative Toxicogenomics Database
Organism: Cricetulus griseus

The compound analog affects the mutagenesis of gene:
- HPRT1 (PMID 11765016)

Compound: dibenz(c,h)acridine (MeSH C460375)
